ZDHHC17 (zinc finger, DHHC-type containing 17)
Signalling relations curated in SPIKE. Organism: Homo sapiens.

Interacts with: HTT (IP) [PMID 15603740, 16713569]; SNAP25 (Y2H) [PMID 15603740, 17145710]; CHRD (IP) [PMID 16713569]; SYT1 (Y2H) [PMID 17145710]; SREBF2 (Y2H) [PMID 20936779]; RELA [PMID 15603740]; NFYC (Y2H) [PMID 20936779]